S-NEDD8-yl-NEDD8-E2-L-cysteine (cpd37171) in ModelSEED biochemistry

formula C5H9N2O2R3S, charge 2; SMILES *[NH2+]CC(=O)SC[C@H]([NH2+]*)C(*)=O

Synonyms: an [E2 NEDD8-conjugating enzyme]-S-[NEDD8-protein]-yl-L-cysteine

MetaCyc S-NEDD8-yl-NEDD8-E2-L-cysteine

Formed in:
- S-NEDD8-yl-NEDD8-E1-L-cysteine <=> S-NEDD8-yl-NEDD8-E2-L-cysteine (rxn48299, EC 2.3.2.t)
Consumed in:
- BCCP-monomers + S-NEDD8-yl-NEDD8-E2-L-cysteine <=> H+ + L-Cysteine-Desulfurases + PROTEIN-N-UBIQUITYL-LYSINE (rxn46509, EC 2.3.2.32)